α-linolenate metabolites biosynthesis

Organisms with evidence: Solanum tuberosum, Avena sativa, Oryza sativa, Arabidopsis thaliana
Source: MetaCyc

Reactions in order:
1. a [glycerolipid]-α-linolenate + H2O => α-linolenate + a glycerolipid + H+ (EC 3.1.1.4; RXN-23518)
   no enzyme is linked to this step in the database
2. α-linolenate + oxygen => 9(S)-HPOTE (EC 1.13.11.58; RXN-8497)
   enzyme: α-linolenate:O2 9S-oxidoreductase [Solanum tuberosum], encoded by LOX1 (O24379); cofactors: Fe3+
   enzyme: α-linolenate 9S-lipoxygenase [Avena sativa], encoded by LOX2 (G1JSL5)
   enzyme: α-linolenate 9S-oxygenase [Solanum tuberosum], encoded by lox1-St-2 (Q9SC16)
   enzyme: α-linolenate 9S-lipoxygenase, gene not recorded
   enzyme: α-linolenate:O2 9S-oxidoreductase [Oryza sativa], encoded by r9-LOX1 (Os03g0699700)
   enzyme: linolenate 9S-lipoxygenase [Avena sativa], encoded by LOX1
3. 9(S)-HPOTE + 2 glutathione => 9-HOTrE + H2O + glutathione disulfide (EC 1.11.1.12; RXN-23469)
   no enzyme is linked to this step in the database
4. oxygen + α-linolenate => 13(S)-HPOTE (EC 1.13.11.12; RXN-1321)
   enzyme: linolenate 13S-lipoxygenase [Oryza sativa], encoded by RLL2 (Os08g0508800)
   enzyme: lipoxygenase [Arabidopsis thaliana], encoded by LOX2 (At3g45140); located in chloroplast
   follows step 1
5. 13(S)-HPOTE + 2 glutathione => 13(S)-HOT + H2O + glutathione disulfide (EC 1.11.1.12; RXN-23471)
   no enzyme is linked to this step in the database
6. 9(S)-HPOTE + oxygen => 9,16-DiHpOTrE (EC 1.13.11.33; RXN-23472)
   no enzyme is linked to this step in the database
   follows step 2
7. α-linolenate + oxygen + a reduced [NADPH-hemoprotein reductase] => (9Z,15Z)-12,13-dihydroxyoctadeca-9,15-dienoate + an oxidized [NADPH-hemoprotein reductase] (EC 1.14.14.-; RXN-23467)
   no enzyme is linked to this step in the database
   follows step 1

Genes (5): LOX1, LOX2, lox1-St-2, r9-LOX1, RLL2

Identifier: PWY-8398
Synonyms: α-linolenate metabolites biosynthesis
Pathway class: Fatty Acid and Lipid Biosynthesis
Linked pathways: a [glycerolipid]-α-linolenate -> alpha-linolenate biosynthesis I (plants and red algae)
Expected taxonomic range: Eukaryota
